# teashirt
KEGG ortholog K09236
Symbol: TSHZ

Pathways:
* Hippo signaling pathway - fly (map04391)

Diseases:
* Congenital aural atresia (H02115)

Functional classification:
* KEGG Orthology (KO) > Brite Hierarchies > Protein families: genetic information processing > Transcription factors
* Transcription factors > Eukaryotic type > Zinc finger > Cys2His2 others

Genes in model organisms:
* Homo sapiens (human): TSHZ1, TSHZ2, TSHZ3
* Mus musculus (house mouse): Tshz1, Tshz2, Tshz3
* Drosophila melanogaster (fruit fly): tsh
* Rattus norvegicus (rat): Tshz2, Tshz1, Tshz3
* Danio rerio (zebrafish): tshz2, tshz1, tshz3a, tshz3b

References:
* Fasano L et al. The gene teashirt is required for the development of Drosophila embryonic trunk segments and encodes a protein with widely spaced zinc finger motifs. Cell 64:63-79 (1991) PMID:1846092
* Laugier E et al. A critical role of teashirt for patterning the ventral epidermis is masked by ectopic expression of tiptop, a paralog of teashirt in Drosophila. Dev Biol 283:446-58 (2005) doi:10.1016/j.ydbio.2005.05.005
* Manfroid I et al. Three putative murine Teashirt orthologues specify trunk structures in Drosophila in the same way as the Drosophila teashirt gene. Development 131:1065-73 (2004) doi:10.1242/dev.00977
